Relations of Homo sapiens INPP5E in HumanCyc, through Pathway Commons
These relations were computed from reaction records, so a cited paper may support only one of the underlying steps.

INPP5E catalyses a step that follows the step catalysed by PIK3CA [PMID 2174051, 7624799, 7713498, 8246984, 9113989, 10358929 and 4 more]; PIK3CB [PMID 2174051, 7624799, 7713498, 8246984, 9113989, 10358929 and 5 more]; PIK3CD [PMID 2174051, 7624799, 7713498, 8246984, 9113989, 10358929 and 3 more]; PIK3CG [PMID 2174051, 7624799, 7713498, 8246984, 9113989, 10358929 and 4 more]; PIK3R1 [PMID 2174051, 7624799, 7713498, 8246984, 9113989, 10358929 and 4 more]; PIK3R2 [PMID 2174051, 7624799, 7713498, 8246984, 9113989, 10358929 and 3 more]; PIK3R3 [PMID 2174051, 7624799, 7713498, 8246984, 9113989, 10358929 and 5 more]; PIK3R5 [PMID 2174051, 7624799, 7713498, 8246984, 9113989, 10358929 and 3 more]; PIK3R6 [PMID 7624799, 10764818, 16476736]; PIP4K2A [PMID 2538472, 9367159, 10764818]; PIP4K2C [PMID 10764818].
INPP5E catalyses a step that precedes the step catalysed by PIK3C2A [PMID 7624799, 7713498, 7721860, 7761412, 8246984, 8634694 and 12 more]; PIK3C2B [PMID 7624799, 7713498, 7721860, 7761412, 8246984, 9113989 and 5 more]; PIK3C2G [PMID 7624799, 7713498, 7721860, 7761412, 8246984, 8634694 and 13 more]; PIK3R5 [PMID 7624799, 7713498, 7721860, 7761412, 8246984, 9113989 and 5 more]; PIK3R6 [PMID 10764818]; PLCB1 [PMID 10764818]; PLCB3 [PMID 1644792, 2167438, 7607669, 7612006, 7633416, 7721860 and 20 more]; PLCB4 [PMID 1644792, 2167438, 7607669, 7612006, 7633416, 7721860 and 20 more]; PLCG1 [PMID 1644792, 2167438, 7607669, 7612006, 7633416, 7721860 and 20 more]; PLCH2 [PMID 1644792, 2167438, 7607669, 7612006, 7633416, 7721860 and 20 more].